Data on one enzyme class from the literature (BRENDA)
Reaction: 2 NADH + 2 H+ +

Kawasaki, S.; Watamura, Y.; Ono, M.; Watanabe, T.; Takeda, K.; Niimura, Y. Adaptive responses to oxygen stress in obligatory anaerobes Clostridium acetobutylicum and Clostridium aminovalericum (2005), Appl. Environ. Microbiol., 71, 8442-8550.
Organisms: Anaerocolumna aminovalerica, Anaerocolumna aminovalerica NRIC0223, no activity in Clostridium acetobutylicum
Natural substrates and products: 2 NADH + H+ + O2 -> NAD+ + 2 H2O [Anaerocolumna aminovalerica, Anaerocolumna aminovalerica NRIC0223]
Function: physiological function (the enzyme is involved in oxygen metabolism) [Anaerocolumna aminovalerica]
Expression: up-regulated (the expression of noxA is strongly upregulated within 10 min after the growth conditions are altered to a microoxic state) [Anaerocolumna aminovalerica]
pH optimum: 7 (assay at) [Anaerocolumna aminovalerica]
Temperature optimum: 37 °C (assay at) [Anaerocolumna aminovalerica]

Kawasaki, S.; Ishikura, J.; Chiba, D.; Nishino, T.; Niimura, Y. Purification and characterization of an H2O-forming NADH oxidase from Clostridium aminovalericum: existence of an oxygen-detoxifying enzyme in an obligate anaerobic bacteria (2004), Arch. Microbiol., 181, 324-330.
Organisms: Anaerocolumna aminovalerica, Anaerocolumna aminovalerica NRIC0223
Natural substrates and products: 2 NADH + H+ + O2 -> NAD+ + 2 H2O (the enzyme is involved detoxification of oxygen to water) [Anaerocolumna aminovalerica, Anaerocolumna aminovalerica NRIC0223]
Substrates and products: 2 NADH + H+ + O2 -> NAD+ + 2 H2O (the enzyme can catalyze electron transfers from NADH to ferricyanide, 2,6-dichloroindophenol, and menadione, although the activities with these acceptors are extremely low relative to O2. Thus, O2 must be a natural electron acceptor for this enzyme) [Anaerocolumna aminovalerica, Anaerocolumna aminovalerica NRIC0223]
Cofactors: FAD (flavoprotein, contains 34 mol FAD per mol native enzyme. The NADH oxidase activity is not stimulated by the addition of free flavin adenine dinucleotide (FAD), flavin mononucleotide (FMN), or riboflavin to the reaction mixture (final concentrations were 0.1 mM)) [Anaerocolumna aminovalerica]
Inhibitors (-): iodoacetate (strong inhibition) [Anaerocolumna aminovalerica]; p-chloromercuribenzoate (strong inhibition) [Anaerocolumna aminovalerica]; quinacrin (strong inhibition) [Anaerocolumna aminovalerica]; Quinine (strong inhibition) [Anaerocolumna aminovalerica]
KM: 0.0192 mM for NADH (pH 7.0, 25°C) [Anaerocolumna aminovalerica]; 0.0619 mM for O2 (pH 7.0, 25°C) [Anaerocolumna aminovalerica]
Specific activity: 130 µmol/min/mg (pH 7.0, 37°C) [Anaerocolumna aminovalerica]
Subunits: homotetramer (4 * 4500, SDS-PAGE) [Anaerocolumna aminovalerica]
Molecular weight: 180000 Da (gel filtration) [Anaerocolumna aminovalerica]
pH optimum: 7 [Anaerocolumna aminovalerica]
Thermal stability: 40 °C (20 min, stable) [Anaerocolumna aminovalerica]

Gao, H.; Tiwari, M.K.; Kang, Y.C.; Lee, J.K. Characterization of H2O-forming NADH oxidase from Streptococcus pyogenes and its application in L-rare sugar production (2012), Bioorg. Med. Chem. Lett., 22, 1931-1935.
Organisms: Streptococcus pyogenes
Natural substrates and products: 2 NADH + H+ + O2 -> NAD+ + 2 H2O
Substrates and products: 2 NADH + H+ + O2 -> NAD+ + 2 H2O (no production of H2O2)
Cofactors: FAD (contains 0.9 mol of FAD per mol of subunit); NADH
Metals and ions: the enzyme does not require a metal cofactor for activity
Inhibitors (-): HgCl2; iodoacetate; p-chloromercuribenzoate; Quinine
KM: 0.027 mM for NADH (pH and temperature not specified in the publication)
kcat/KM: 11000 mM-1 s-1 for NADH (pH and temperature not specified in the publication)
Variants: C44A (80% of wild-type activity, production of H2O2 rather than H2O); D292A (mutant enzyme nearly loses all activity, also loses yellow color, indicating that the amino acid is important for activity); G13A (mutant enzyme nearly loses all activity, also loses yellow color, indicating that the amino acid is important for activity); G169A (loses nearly 100% of its activity, indicating that G169 is important for NADH binding)
Subunits: dimer (2 * 50000, SDS-PAGE)
Molecular weight: 50000 Da (2 * 50000, SDS-PAGE); 100000 Da (gel filtration)
pH optimum: 7
pH range: 6.5-8.5 (higher than 70% of the maximum activity at pH values of 6.58.5)
Temperature optimum: 55 °C
Temperature range: 30-70 °C (30°C: about 75% of maximal activity, 70°C: about 80% of maximal activity)
Cloning: cloned into the T7 promoter-based plasmid pET28a to give pET28a-SpNox and then heterologously overexpressed in Escherichia coli BL21 (DE3)
Application: synthesis (the enzyme may prove to be useful for NAD+ regeneration in the production rare L--sugars such as L-ribose, L-ribulose, and L-xylulose)

Matsumoto, J.; Higuchi, M.; Shimada, M.; Yamamoto, Y.; Kamio, Y. Molecular cloning and sequence analysis of the gene encoding the H2O-forming NADH oxidase from Streptococcus mutans (1996), Biosci. Biotechnol. Biochem., 60, 39-43.
Organisms: Streptococcus mutans, Streptococcus mutans NCBI 11723
Subunits: x * 49919, calculated from sequence [Streptococcus mutans]
Molecular weight: 49919 Da (x * 49919, calculated from sequence) [Streptococcus mutans]

Zhang, Y.W.; Tiwari, M.K.; Gao, H.; Dhiman, S.S.; Jeya, M.; Lee, J.K. Cloning and characterization of a thermostable H2O-forming NADH oxidase from Lactobacillus rhamnosus (2012), Enzyme Microb. Technol., 50, 255-262.
Organisms: Lacticaseibacillus rhamnosus, Lacticaseibacillus rhamnosus ATCC 53103
Substrates and products: 2 NADH + H+ + O2 -> NAD+ + 2 H2O [Lacticaseibacillus rhamnosus, Lacticaseibacillus rhamnosus ATCC 53103]
Cofactors: FAD (flavoenzyme. Optimum FAD concentration for the LrNox is 0.01 mM, with 90% and 3% of maximum activity at 0.001 mM and 0.5 mM FAD, respectively. Enzyme activity decreases sharply with an increase in FAD concentration due to inhibition by FAD. More than 90% enzyme activity is lost when FAD concentration is increased from 0.01 to 0.3 mM) [Lacticaseibacillus rhamnosus]
Inhibitors (-): Co2+ (1 mM, 79% inhibition) [Lacticaseibacillus rhamnosus]; FAD (optimum FAD concentration for the LrNox is 0.01 mM, with 90% and 3% of maximum activity at 0.001 mM and 0.5 mM FAD, respectively. Enzyme activity decreases sharply with an increase in FAD concentration due to inhibition by FAD. More than 90% enzyme activity is lost when FAD concentration is increased from 0.01 to 0.3 mM) [Lacticaseibacillus rhamnosus]; Hg2+ (1 mM, 85% inhibition) [Lacticaseibacillus rhamnosus]
KM: 0.0058 mM for NADH (pH 5.6, 65°C) [Lacticaseibacillus rhamnosus]
kcat/KM: 37700 mM-1 s-1 for NADH (pH 5.6, 65°C) [Lacticaseibacillus rhamnosus]
Variants: C42A (produces H2O2, 90% loss of NADH oxidase activity) [Lacticaseibacillus rhamnosus]
Subunits: dimer (2 * 50000, SDS-PAGE) [Lacticaseibacillus rhamnosus]
Molecular weight: 50000 Da (2 * 50000, SDS-PAGE) [Lacticaseibacillus rhamnosus]; 100000 Da (gel filtration) [Lacticaseibacillus rhamnosus]
pH optimum: 5.6 [Lacticaseibacillus rhamnosus]; 7 (assay at) [Lacticaseibacillus rhamnosus]
pH range: 4.6-6 (pH 4.6: 68% of maximal activity, pH 6.0: 54% of maximal activity) [Lacticaseibacillus rhamnosus]
Temperature optimum: 65 °C [Lacticaseibacillus rhamnosus]
Temperature range: 25-70 °C (the enzyme is not thermal-sensitive since there is an activity change of only 28% when the temperature varies in the range of 25°C to 70°C) [Lacticaseibacillus rhamnosus]
pI: 5 (isoelectric focusing) [Lacticaseibacillus rhamnosus]
Thermal stability: 30 °C (half-life: 55 h) [Lacticaseibacillus rhamnosus]; 40 °C (half-life: 33 h) [Lacticaseibacillus rhamnosus]; 50 °C (half-life: 14 h) [Lacticaseibacillus rhamnosus]; 60 °C (half-life: 6.8 h) [Lacticaseibacillus rhamnosus]; 70 °C (half-life: 4.2 h) [Lacticaseibacillus rhamnosus]; 80 °C (half-life: 2.1 h) [Lacticaseibacillus rhamnosus]
Cloning: overexpressed in Escherichia coli BL21(DE3) [Lacticaseibacillus rhamnosus]

Schmidt, H.L.; Stöcklein, W.; Danzer, J.; Kirch, P.; Limbach, B. Isolation and properties of an H2O-forming NADH oxidase from Streptococcus faecalis (1986), Eur. J. Biochem., 156, 149-155.
Organisms: Enterococcus faecalis
Substrates and products: 2 NADH + H+ + O2 -> NAD+ + 2 H2O (the enzyme is highly specific for NADH, no activity with NADPH. O2 is the preferred electron acceptor, in addition FAD and, very slowly, one-electron acceptors are reduced. NO formation of H2O2)
Cofactors: FAD (the enzyme contains 1 mol FAD per mol of protein)
Metals and ions: metal-free enzyme
Subunits: monomer (1 * 51000, SDS-PAGE)
Molecular weight: 51000 Da (1 * 51000, SDS-PAGE); 60000 Da (gel filtration)

Lopez de Felipe, F.; Kleerebezem, M.; de Vos, W.M.; Hugenholtz, J. Cofactor engineering: a novel approach to metabolic engineering in Lactococcus lactis by controlled expression of NADH oxidase (1998), J. Bacteriol., 180, 3804-3808.
Organisms: Streptococcus mutans
Cloning: overexpression in Lactococcus lactis strains, plasmid vector pNZ8020 under the control of the Lactococcus lactis nisA promoter

Higuchi, M.; Shimada, M.; Yamamoto, Y.; Hayashi, T.; Koga, T.; Kamio, Y. Identification of two distinct NADH oxidases corresponding to H2O2-forming oxidase and H2O-forming oxidase induced in Streptococcus mutans (1993), J. Gen. Microbiol., 139, 2343-2351.
Organisms: Streptococcus mutans, Streptococcus mutans NCBI 11723
Natural substrates and products: 2 NADH + H+ + O2 -> NAD+ + 2 H2O (Streptococcus mutans NCBI 11723 contains two distinct NADH oxidase, a H2O2-forming and a H2O-forming enzyme) [Streptococcus mutans, Streptococcus mutans NCBI 11723]
Substrates and products: 2 NADH + H+ + O2 -> NAD+ + 2 H2O (the enzyme is highly specific for NADH, no activity with NADPH) [Streptococcus mutans, Streptococcus mutans NCBI 11723]
Cofactors: FAD (contains 1 mol of FAD per monomer) [Streptococcus mutans]; NADH (the enzyme is highly specific for NADH, no activity with NADPH) [Streptococcus mutans]
Metals and ions: Mg2+ (0.1 mM, 130% stimulation) [Streptococcus mutans]
Activators (+): dithiothreitol (1 mM, slight stimulation to 103%) [Streptococcus mutans]
Inhibitors (-): ascorbate (1 mM, 45% inhibition) [Streptococcus mutans]; Ca2+ (0.1 mM, about 20% inhibition) [Streptococcus mutans]; Co2+ (0.1 mM, 89% inhibition) [Streptococcus mutans]; Cr2+ (0.1 mM, 92% inhibition) [Streptococcus mutans]; Cu2+ (0.1 mM, complete inhibition) [Streptococcus mutans]; Hg2+ (0.1 mM, complete inhibition) [Streptococcus mutans]; Mn2+ (0.1 mM, about 20% inhibition) [Streptococcus mutans]; no significant inhibition at 0.1 mM, Ba2+, Ni2+, Fe2+ and Zn2+. Cysteine (1 mM), 1% inhibition [Streptococcus mutans]; p-chloromercuribenzoate (0.05 mM, complete inhibition) [Streptococcus mutans]; Sn2+ (0.1 mM, complete inhibition) [Streptococcus mutans]
KM: 0.025 mM for NADH (30°C, pH 7.5) [Streptococcus mutans]
Specific activity: 100.3 µmol/min/mg (30°C, pH not specified in the publication) [Streptococcus mutans]
Expression: up-regulated (aerobically induced) [Streptococcus mutans]
Subunits: monomer (1 * 50000, SDS-PAGE) [Streptococcus mutans]
Molecular weight: 50000 Da (gel filtration) [Streptococcus mutans]
pH optimum: 7-7.5 [Streptococcus mutans]
pH range: 6-9.3 (pH 6.0: about 60% of maximal activity, pH 9.3: about 50% of maximal activity) [Streptococcus mutans]
Temperature optimum: 45 °C [Streptococcus mutans]
Temperature range: 30-50 °C (30°C: about 60% of maximal activity, 50°C: about 65% of maximal activity) [Streptococcus mutans]
pI: 4.8 (isoelectric focusing) [Streptococcus mutans]
pH stability: 5-8 (37°C, 1 h, the enzyme retains full activity at pH 7.0, but activity declines following incubation at either acidic or alkaline pH) [Streptococcus mutans]
Thermal stability: 40 °C (pH 7.0, 1 h, enzyme retains full activity) [Streptococcus mutans]; 55 °C (pH 7.0, 1 h, activity markedly decreases) [Streptococcus mutans]; 60 °C (10 min, enzyme retains 5% of its activity) [Streptococcus mutans]
Storage: -80°C, 6 months, enzyme retaines full activity [Streptococcus mutans]; 4°C. pH 7.0, 1 week, activity decreases by 80% [Streptococcus mutans]

Heux, S.; Cachon, R.; Dequin, S. Cofactor engineering in Saccharomyces cerevisiae: Expression of a H2O-forming NADH oxidase and impact on redox metabolism (2006), Metab. Eng., 8, 303-314.
Organisms: Lactococcus lactis, Lactococcus lactis MG1363
Cloning: expression in Saccharomyces cerevisiae V5 [Lactococcus lactis]

Yamamoto, Y.; Pargade, V.; Lamberet, G.; Gaudu, P.; Thomas, F.; Texereau, J.; Gruss, A.; Trieu-Cuot, P.; Poyart, C. The Group B Streptococcus NADH oxidase Nox-2 is involved in fatty acid biosynthesis during aerobic growth and contributes to virulence (2006), Mol. Microbiol., 62, 772-785.
Organisms: Streptococcus agalactiae
Substrates and products: 2 NADH + H+ + O2 -> NAD+ + 2 H2O
Function: malfunction (the inability of the nox2 mutant to grow aerobically is mainly due to an underlying defect in fatty acid biosynthesis. NAD+ depletion in the nox2 mutant results in reduced acetyl-CoA production, which perturbs fatty acid biosynthesis and hence blocks growth in aerobiosis); physiological function (the enzyme is essential for aerobic growth and oxidative stress resistance in conventional culture media. The enzyme facilitates adaptation of group B Streptococci to aerobic conditions encountered during infection)
Localisation: cytoplasm
Temperature optimum: 25 °C (assay at)

Kuzu, M.; Niefind, K.; Hummel, W.; Schomburg, D. Crystallization and preliminary crystallographic analysis of a flavoprotein NADH oxidase from Lactobacillus brevis (2005), Acta Crystallogr. Sect. F, 61, 528-530.
Organisms: Levilactobacillus brevis
Substrates and products: 2 NADH + 2 H+ + O2 -> 2 NAD+ + 2 H2O
Subunits: homotetramer (4 * 48800, SDS-PAGE, MALDI mass spectrometry)
Molecular weight: 48800 Da (4 * 48800, SDS-PAGE, MALDI mass spectrometry); 196000 Da (gel filtration)
Crystal structure: crystals of this protein are grown by sitting-drop variant of the vapour-diffusion method at 20°C in the presence of 34% polyethylene glycol monomethyl ether 2000, 0.1 M sodium acetate and 0.2 M ammonium sulfate at pH 5.4. They belong to the tetragonal space group P4(3)2(1)2, with unit-cell parameters a = 74.8, b = 95.7, c = 116.9 A, alpha = gamma = 90°, beta = 103.8°. The diffraction limit is 4.0 A

Gao, H.; Tiwari, M.K.; Singh, R.K.; Sung, B.H.; Kim, S.C.; Lee, J.K. Role of surface residue 184 in the catalytic activity of NADH oxidase from Streptococcus pyogenes (2014), Appl. Microbiol. Biotechnol., 98, 7081-7088 .
Organisms: Streptococcus pyogenes
Natural substrates and products: NADH + H+ + O2 -> NAD+ + H2O
Cofactors: FAD
KM: 0.0272 mM for NADH (wild type enzyme, at pH 7.0 and 55°C); 0.0274 mM for NADH (mutant enzyme K184R, at pH 7.0 and 55°C); 0.0276 mM for NADH (mutant enzyme K184G, at pH 7.0 and 55°C); 0.0282 mM for NADH (mutant enzyme K184Q, at pH 7.0 and 55°C); 0.0285 mM for NADH (mutant enzyme K184F, at pH 7.0 and 55°C); 0.0296 mM for NADH (mutant enzyme K184D, at pH 7.0 and 55°C); 0.0483 mM for NADH (mutant enzyme K184A, at pH 7.0 and 55°C)
kcat: 6.67 s-1 for NADH (mutant enzyme K184G, at pH 7.0 and 55°C); 21 s-1 for NADH (mutant enzyme K184D, at pH 7.0 and 55°C); 23.17 s-1 for NADH (mutant enzyme K184Q, at pH 7.0 and 55°C); 35.17 s-1 for NADH (mutant enzyme K184F, at pH 7.0 and 55°C); 36.33 s-1 for NADH (mutant enzyme K184A, at pH 7.0 and 55°C); 286.7 s-1 for NADH (wild type enzyme, at pH 7.0 and 55°C); 428.3 s-1 for NADH (mutant enzyme K184R, at pH 7.0 and 55°C)
kcat/KM: 241.7 mM-1 s-1 for NADH (mutant enzyme K184G, at pH 7.0 and 55°C); 706.7 mM-1 s-1 for NADH (mutant enzyme K184D, at pH 7.0 and 55°C); 751.7 mM-1 s-1 for NADH (mutant enzyme K184A, at pH 7.0 and 55°C); 1230 mM-1 s-1 for NADH (mutant enzyme K184F, at pH 7.0 and 55°C); 8233 mM-1 s-1 for NADH (mutant enzyme K184Q, at pH 7.0 and 55°C); 10616 mM-1 s-1 for NADH (wild type enzyme, at pH 7.0 and 55°C); 15600 mM-1 s-1 for NADH (mutant enzyme K184R, at pH 7.0 and 55°C)
Variants: K126R (the mutation reduces NADH oxidase activity to about 85%); K161R (the mutation reduces NADH oxidase activity to about 85%); K182R (the mutation slightly enhances NADH oxidase activity by approximately 10%); K184A (the mutant shows strongly reduced activity compared to the wild type enzyme); K184D (the mutant shows strongly reduced activity compared to the wild type enzyme); K184F (the mutant shows strongly reduced activity compared to the wild type enzyme); K184G (the mutant shows strongly reduced activity compared to the wild type enzyme); K184Q (the mutant shows reduced activity compared to the wild type enzyme); K184R (the mutation enhances NADH oxidase activity by approximately 50% and improves thermostability with 46.6 % longer half-life at 30°C); K241R (the mutant shows wild type activity); K265R (the mutant shows wild type activity); K278R (the mutant shows wild type activity); K374R (the mutation reduces NADH oxidase activity to about 50%); K393R (the mutation reduces NADH oxidase activity to about 70%)
Temperature optimum: 7 °C
Cloning: expressed in Escherichia coli BL21(DE3) cells
Purification: Ni-NTA column chromatography

Kim, J.W.; Seo, S.O.; Zhang, G.C.; Jin, Y.S.; Seo, J.H. Expression of Lactococcus lactis NADH oxidase increases 2,3-butanediol production in Pdc-deficient Saccharomyces cerevisiae (2015), Biores. Technol., 191, 512-519 .
Organisms: Lactococcus cremoris, Lactococcus cremoris MG1363
Natural substrates and products: NADH + H+ + O2 -> NAD+ + H2O [Lactococcus cremoris, Lactococcus cremoris MG1363]
Cloning: expressed in pyruvate decarboxylase-deficient Saccharomyces cerevisiae strain SOS2 [Lactococcus cremoris]

Yan, M.; Yin, W.; Fang, X.; Guo, J.; Shi, H. Characteristics of a water-forming NADH oxidase from Methanobrevibacter smithii, an archaeon in the human gut (2016), Biosci. Rep., 36, e00410 .
Organisms: Methanobrevibacter smithii, Methanobrevibacter smithii ATCC 35061
Natural substrates and products: NADH + H+ + O2 -> NAD+ + H2O [Methanobrevibacter smithii, Methanobrevibacter smithii ATCC 35061]
Cofactors: FAD [Methanobrevibacter smithii]
Subunits: x * 48000, SDS-PAGE [Methanobrevibacter smithii]
pH optimum: 7.5 [Methanobrevibacter smithii]
pH range: 6.5-8 (the enzyme is most active between pH values 6.5-8.0) [Methanobrevibacter smithii]
Temperature optimum: 37 °C [Methanobrevibacter smithii]
pI: 4.8 (calculated from amino acid sequence) [Methanobrevibacter smithii]
Cloning: expressed in Escherichia coli BL21(DE3) cells [Methanobrevibacter smithii]
Purification: Ni-NTA column chromatography [Methanobrevibacter smithii]

Shi, X.C.; Zou, Y.N.; Chen, Y.; Zheng, C.; Li, B.B.; Xu, J.H.; Shen, X.N.; Ying, H.J. A water-forming NADH oxidase regulates metabolism in anaerobic fermentation (2016), Biotechnol. Biofuels, 9, 103 .
Organisms: Lactococcus cremoris, Lactococcus cremoris MG1363
Natural substrates and products: NADH + H+ + O2 -> NAD+ + H2O [Lactococcus cremoris, Lactococcus cremoris MG1363]
Substrates and products: NADH + H+ + oxidized methylene blue -> NAD+ + reduced methylene blue [Lactococcus cremoris, Lactococcus cremoris MG1363]
Localisation: cytosol [Lactococcus cremoris]
Cloning: expressed in Saccharomyces cerevisiae strain BY4741 and Clostridium acetobutylicum strain 428 [Lactococcus cremoris]

Shi, X.; Zou, Y.; Chen, Y.; Zheng, C.; Ying, H. Overexpression of a water-forming NADH oxidase improves the metabolism and stress tolerance of Saccharomyces cerevisiae in aerobic fermentation (2016), Front. Microbiol., 7, 1427 .
Organisms: Lactococcus cremoris, Lactococcus cremoris MG1363
Natural substrates and products: NADH + H+ + O2 -> NAD+ + H2O [Lactococcus cremoris, Lactococcus cremoris MG1363]
Function: metabolism (the enzyme can regulate the metabolism during aerobic fermentation in Saccharomyces cerevisiae, thereby protecting cells against several stresses) [Lactococcus cremoris]
Cloning: expressed in Saccharomyces cerevisiae strain BY4741 [Lactococcus cremoris]

Zhang, G.C.; Turner, T.L.; Jin, Y.S. Enhanced xylose fermentation by engineered yeast expressing NADH oxidase through high cell density inoculums (2017), J. Ind. Microbiol. Biotechnol., 44, 387-395 .
Organisms: Lactococcus cremoris, Lactococcus cremoris MG1363
Natural substrates and products: NADH + H+ + O2 -> NAD+ + H2O [Lactococcus cremoris, Lactococcus cremoris MG1363]
Cloning: expressed in Saccharomyces cerevisiae strain SR8 [Lactococcus cremoris]

Zhang, X.; Zhang, R.; Bao, T.; Rao, Z.; Yang, T.; Xu, M.; Xu, Z.; Li, H.; Yang, S. The rebalanced pathway significantly enhances acetoin production by disruption of acetoin reductase gene and moderate-expression of a new water-forming NADH oxidase in Bacillus subtilis (2014), Metab. Eng., 23, 34-41 .
Organisms: Bacillus subtilis, Bacillus subtilis 168
Natural substrates and products: no activity with NADPH [Bacillus subtilis, Bacillus subtilis 168]; NADH + H+ + O2 -> NAD+ + H2O [Bacillus subtilis, Bacillus subtilis 168]
Cofactors: FAD [Bacillus subtilis]
KM: 0.36 mM for NADH (at pH 9.0 and 35°C) [Bacillus subtilis]
Subunits: x * 23000, SDS-PAGE [Bacillus subtilis]
pH optimum: 9 [Bacillus subtilis]
Temperature optimum: 35 °C [Bacillus subtilis]
pH stability: 6-8 (after incubation between pH 6.0 and 8.0 for 2 h, the enzyme maintains more than 90% of the whole activity) [Bacillus subtilis]
Cloning: expressed in bdhA gene-disrupted Bacillus subtilis [Bacillus subtilis]
Purification: Ni-Sepharose column chromatography [Bacillus subtilis]

Bae, S.J.; Kim, S.; Hahn, J.S. Efficient production of acetoin in Saccharomyces cerevisiae by disruption of 2,3-butanediol dehydrogenase and expression of NADH oxidase (2016), Sci. Rep., 6, 27667 .
Organisms: Lactococcus cremoris, Lactococcus cremoris MG1363
Natural substrates and products: NADH + H+ + O2 -> NAD+ + H2O [Lactococcus cremoris, Lactococcus cremoris MG1363]
Cloning: expressed in Saccharomyces cerevisiae JHY605 cells [Lactococcus cremoris]

Nowak, C.; Beer, B.; Pick, A.; Roth, T.; Lommes, P.; Sieber, V. A water-forming NADH oxidase from Lactobacillus pentosus suitable for the regeneration of synthetic biomimetic cofactors (2018), Front. Microbiol., 6, 957 .
Organisms: Lactiplantibacillus pentosus, Lactiplantibacillus pentosus MP-10
Natural substrates and products: NADH + H+ + O2 -> NAD+ + H2O [Lactiplantibacillus pentosus, Lactiplantibacillus pentosus MP-10]
Substrates and products: BNAH + H+ + O2 -> BNA+ + H2O (i.e. N-benzyl-1,4-dihydronicotinamide) [Lactiplantibacillus pentosus, Lactiplantibacillus pentosus MP-10]; MNAH + H+ + O2 -> MNA+ + H2O (i.e. N-methyl-1,4-dihydronicotinamide) [Lactiplantibacillus pentosus, Lactiplantibacillus pentosus MP-10]; NADPH can be recognized as a substrate by the enzyme, though the specific activity is only about 2% compared to NADH [Lactiplantibacillus pentosus, Lactiplantibacillus pentosus MP-10]
Cofactors: FAD (contains 13% FAD) [Lactiplantibacillus pentosus]; NADH [Lactiplantibacillus pentosus]
KM: 0.0179 mM for NADH (at pH 7.0 and 37°C) [Lactiplantibacillus pentosus]; 1.3 mM for BNAH (at pH 7.0 and 37°C) [Lactiplantibacillus pentosus]; 1.6 mM for MNAH (at pH 7.0 and 37°C) [Lactiplantibacillus pentosus]
kcat: 0.14 s-1 for MNAH (at pH 7.0 and 37°C) [Lactiplantibacillus pentosus]; 0.17 s-1 for BNAH (at pH 7.0 and 37°C) [Lactiplantibacillus pentosus]; 43.4 s-1 for NADH (at pH 7.0 and 37°C) [Lactiplantibacillus pentosus]
kcat/KM: 0.09 mM-1 s-1 for MNAH (at pH 7.0 and 37°C) [Lactiplantibacillus pentosus]; 0.13 mM-1 s-1 for BNAH (at pH 7.0 and 37°C) [Lactiplantibacillus pentosus]
Subunits: x * 51940, calculated from amino acid sequence [Lactiplantibacillus pentosus]
pH optimum: 7 [Lactiplantibacillus pentosus]
pH range: 6-8 (70% activity at pH 6.0 and pH 8.0) [Lactiplantibacillus pentosus]
Temperature optimum: 35-40 °C [Lactiplantibacillus pentosus]
Cloning: expressed in Escherichia coli BL21(DE3) cells [Lactiplantibacillus pentosus]
Purification: HisTrap column chromatography and HiTrap Blue column chromatography [Lactiplantibacillus pentosus]

Zhou, Q.; Gao, J.; Zhang, Y.W. Optimal pH shift of the NADH oxidase from Lactobacillus rhamnosus with a single mutation (2021), Biotechnol. Lett., 43, 1413-1420 .
Organisms: Lacticaseibacillus rhamnosus
Substrates and products: 2 NADH + 2 H+ + O2 -> 2 NAD+ + 2 H2O
Specific activity: 100.6 µmol/min/mg (mutant D251R, pH 7, 2%°C)
Variants: D170R (18.8% loss of activity); D219R (37.6% loss of activity); D247R (60.4% loss of activity); D251R (mutation improves the activity to 112%, 111%, and 244% of the wild-type at pH 6.5, pH 7.0, and pH 7.5, respectively. NADH has access to the substrate-binding site with a larger substrate loop due to the enhanced electrostatic repulsion between Arg251 and Arg243. In the D251R-NADH complex, the carboxyl of NADH additionally forms two hydrogen bonds with G154 due to the changed interaction of substrate and the residues in the catalytic sites, and the hydrogen bond with the oxygen of carbonyl in P295 is shortened from 2.9 to 2.0 A); D359R (91% loss of activity); E316R (91% loss of activity)

Li, F.L.; Shi, Y.; Zhang, J.X.; Gao, J.; Zhang, Y.W. Cloning, expression, characterization and homology modeling of a novel water-forming NADH oxidase from Streptococcus mutans ATCC 25175 (2018), Int. J. Biol. Macromol., 113, 1073-1079 .
Organisms: Streptococcus mutans, Streptococcus mutans ATCC 25175
Substrates and products: 2 NADH + 2 H+ + O2 -> 2 NAD+ + 2 H2O [Streptococcus mutans, Streptococcus mutans ATCC 25175]
Cofactors: FAD (optimum concentration 0.3 mM) [Streptococcus mutans]
Inhibitors (-): Cu2+ (1 mM, 1% residual activity) [Streptococcus mutans]; Li+ (1 mM, 80% residual activity) [Streptococcus mutans]; Mg2+ (1 mM, 85% residual activity) [Streptococcus mutans]; Ni2+ (1 mM, 72% residual activity) [Streptococcus mutans]; Triton X-100 [Streptococcus mutans]; Tween-20 [Streptococcus mutans]
KM: 0.0577 mM for NADH (pH 7, 25°C) [Streptococcus mutans]
Specific activity: 281.2 µmol/min/mg (pH 7, 35°C) [Streptococcus mutans]
Subunits: x * 49900, SDS-PAGE, x * 49930, calculated from sequence [Streptococcus mutans]
pH optimum: 7 [Streptococcus mutans]
Temperature optimum: 35 °C [Streptococcus mutans]
Temperature range: 4-25 °C (72-79% of maximum activity) [Streptococcus mutans]
pI: 5.4 (calculated from sequence) [Streptococcus mutans]
Thermal stability: 25 °C (3 h, almost 100% residual activity) [Streptococcus mutans]; 35 °C (3 h, 71% residual activity) [Streptococcus mutans]
Crystal structure: homology modeling and substrate docking, the nicotinamide ring of NADH extends vertically toward to re-face of coenzyme (FAD) [Streptococcus mutans]
Cloning: expression in Escherichia coli [Streptococcus mutans]

Enzyme: EC 1.6.3.4: NADH oxidase (H2O-forming).
Synonyms: H2O-forming NADH oxidase, LrNox, NADH oxidase, NOX, Nox-2, NoxA, NoxE, SpNox
BRENDA pathways: non-pathway related
Kawasaki 2005, Protein: SAMN04489757_16510 (Q2WFW5) [Anaerocolumna aminovalerica, Anaerocolumna aminovalerica NRIC0223]
Kawasaki 2005, Names used: H2O-forming NADH oxidase [no activity in Clostridium acetobutylicum, Anaerocolumna aminovalerica]; NoxA [Anaerocolumna aminovalerica]
Kawasaki 2004, Protein: SAMN04489757_16510 (Q2WFW5) [Anaerocolumna aminovalerica, Anaerocolumna aminovalerica NRIC0223]
Kawasaki 2004, Names used: H2O-forming NADH oxidase [Anaerocolumna aminovalerica]
Gao 2012, Names used: H2O-forming NADH oxidase; SpNox
Matsumoto 1996, Protein: Q54453 [Streptococcus mutans, Streptococcus mutans NCBI 11723]
Matsumoto 1996, Names used: H2O-forming NADH oxidase [Streptococcus mutans]; Nox-2 [Streptococcus mutans]
Zhang 2012, Names used: H2O-forming NADH oxidase [Lacticaseibacillus rhamnosus]; LrNox [Lacticaseibacillus rhamnosus]
Schmidt 1986, Names used: H2O-forming NADH oxidase
Lopez de Felipe 1998, Protein: Q8E5N5
Lopez de Felipe 1998, Names used: H2O-forming NADH oxidase; Nox-2
Higuchi 1993, Protein: Q54453 [Streptococcus mutans, Streptococcus mutans NCBI 11723]
Higuchi 1993, Names used: H2O-forming NADH oxidase [Streptococcus mutans]; Nox-2 [Streptococcus mutans]
Heux 2006, Protein: noxE (A2RIB7) [Lactococcus lactis, Lactococcus lactis MG1363]
Heux 2006, Names used: H2O-forming NADH oxidase [Lactococcus lactis]; NoxE [Lactococcus lactis]
Yamamoto 2006, Protein: Q8E5N5
Yamamoto 2006, Names used: Nox-2
Kuzu 2005, Protein: Q8KRG4
Kuzu 2005, Names used: NADH oxidase; NOX
Gao 2014, Names used: H2O-forming NADH oxidase; nicotinamide adenine dinucleotide oxidase; NOX
Kim 2015, Names used: NoxE [Lactococcus cremoris]
Yan 2016, Names used: NOX [Methanobrevibacter smithii]; water-forming NADH oxidase [Methanobrevibacter smithii]
Shi 2016a, Protein: noxE (A2RIB7) [Lactococcus cremoris, Lactococcus cremoris MG1363]
Shi 2016a, Names used: NOX [Lactococcus cremoris]; water-forming NADH oxidase [Lactococcus cremoris]
Shi 2016b, Protein: noxE (A2RIB7) [Lactococcus cremoris, Lactococcus cremoris MG1363]
Shi 2016b, Names used: NOX [Lactococcus cremoris]; NoxE [Lactococcus cremoris]; water-forming NADH oxidase [Lactococcus cremoris]
Zhang 2017, Protein: noxE (A2RIB7) [Lactococcus cremoris, Lactococcus cremoris MG1363]
Zhang 2017, Names used: NoxE [Lactococcus cremoris]; water-forming NADH oxidase [Lactococcus cremoris]
Zhang 2014, Names used: NOX [Bacillus subtilis]; water-forming NADH oxidase [Bacillus subtilis]; YODC [Bacillus subtilis]
Bae 2016, Protein: noxE (A2RIB7) [Lactococcus cremoris, Lactococcus cremoris MG1363]
Bae 2016, Names used: NoxE [Lactococcus cremoris]; water-forming NADH oxidase [Lactococcus cremoris]
Nowak 2018, Protein: F6IXY6 [Lactiplantibacillus pentosus, Lactiplantibacillus pentosus MP-10]
Nowak 2018, Names used: NOX [Lactiplantibacillus pentosus]; water-forming NADH oxidase [Lactiplantibacillus pentosus]